MNXR185487: reaction in the MetaNetX namespace

Reaction: a [glycerolipid]-ricinoleate (MNXM147409) + CoA (MNXM727276) = (12R)-hydroxy-(9Z)-octadecenoyl-CoA (MNXM147608) + RH (MNXM730255)
Not balanced or not checked.
Compounds:
- a [glycerolipid]-ricinoleate (MNXM147409; metacycM:CPD-17396), C18H33O2*, charge 0, SMILES [*]C(=O)CCCCCCC/C=C\C[C@H](O)CCCCCC
- CoA (MNXM727276; chebi:57287), C21H32N7O16P3S, charge -4, SMILES CC(C)(COP(=O)([O-])OP(=O)([O-])OC[C@H]1O[C@@H](N2C=NC3=C2N=CN=C3N)[C@H](O)[C@@H]1OP(=O)([O-])[O-])[C@@H](O)C(=O)NCCC(=O)NCCS
- (12R)-hydroxy-(9Z)-octadecenoyl-CoA (MNXM147608; chebi:139559), C39H64N7O18P3S, charge -4, SMILES CCCCCC[C@@H](O)C/C=C\CCCCCCCC(=O)SCCNC(=O)CCNC(=O)[C@H](O)C(C)(C)COP(=O)([O-])OP(=O)([O-])OC[C@H]1O[C@@H](N2C=NC3=C2N=CN=C3N)[C@H](O)[C@@H]1OP(=O)([O-])[O-]
- RH (MNXM730255; seedM:cpd11855), *, charge 0, SMILES [*]

The same reaction in each source database:
- ModelSEED rxn44017: RH + 12-hydroxy-9-octadecenoyl-CoA = CoA + CPD-17396
